Organism: Escherichia coli
Category: Protein Pathway / Gene Regulatory; Cellular Response

Description:
The dicB-ydfDE-insD7-intQ operon in E. coli contains five genes, the first of which is part of the inhibition of cell division in E. coli. The other genes may produce proteins of unknown function, and are prophage genes that are present in the E. coli population. This operon can be inactivated by the HTH-type transcriptional regulator DicA, allowing cell division to occur. The first gene in the operon, dicB, encodes the division inhibition protein DicB which prevents cell division from occurring. The second gene, ydfD, encodes an uncharacterized protein YdfD, which may be involved in viral infection of the cell. The third gene, ydfE, encodes a putative uncharacterized protein YdfE, which may be shortened by an insertion element between this gene and intQ. The fourth gene, insD7, which encodes the transpose InsD for insertion element IS2 on F plasmid, a protein involved in transposing the insertion sequence IS2. The final gene, intQ, encodes the putative defective protein IntQ, an integrase used to insert and remove the prophage from the E. coli genome. In this case, the protein may be non-functional due to the presence of the insertion element between the ydfE and intQ genes.

Reactions and transport:
1. RNA polymerase sigma 70 (rpoC, rpoB, rpoA, rpoD) => Promoter + RNA polymerase sigma 70 (rpoC, rpoB, rpoA, rpoD)

Proteins:
DNA-directed RNA polymerase subunit beta (rpoB, P0A8V2); DNA-directed RNA polymerase subunit beta' (rpoC, P0A8T7); RNA polymerase, sigma 70 (sigma D) factor (rpoD, P00579); DNA-directed RNA polymerase subunit alpha (rpoA, P0A7Z4)

References:
PMID 2477663, PMID 2129526, PMID 8566797, PMID 23142347, PMID 3041373, PMID 9097039, PMID 9278503, PMID 3532030

Pathway: Operon: Cell Division Control (SMP0002176, PW002244)